A biosynthetic gene cluster
Organism: Aspergillus clavatus NRRL 1 (NCBI taxon 344612)
Biosynthetic class: NRPS, Type I (release by reductive release); PKS, Iterative type I
Locus: DS027057.1, positions 334675-379692. Evidence linking the locus to the compound: Knock-out studies
Annotation: completeness complete, quality questionable.

Genes, in cluster order
- ACLA_078610 (EAW09112.1; 1263 aa, + strand): sensor histidine kinase/response regulator, putative. predicted role: regulatory
- ACLA_078620 (EAW09113.1; 617 aa, - strand): glucan 1,4-alpha-glucosidase, putative
- ACLA_078630 (EAW09114.1; 83 aa, - strand): hypothetical protein
- ccsR (ACLA_078640, EAW09115.1; 408 aa, - strand): transcriptional factor
- ccsB (ACLA_078650, EAW09116.1; 636 aa, - strand): cyclohexanone monooxygenase, putative. predicted role: biosynthetic, additional; domains Pyr_redox_2
- ACLA_078660 (EAW09117.1; 4043 aa, - strand): hybrid NRPS/PKS enzyme, putative. predicted role: biosynthetic; domain order PKS_KS(Iterative-KS) - PKS_AT - PKS_DH - cMT - PKS_KR - PKS_PP - Condensation_LCL - AMP-binding - PCP - TD
- ACLA_078670 (EAW09118.1; 494 aa, - strand): cytochrome P450 oxidoreductase GliF. predicted role: biosynthetic, additional; domains p450
- ACLA_078680 (EAW09119.1; 436 aa, - strand): conserved hypothetical protein. predicted role: biosynthetic, additional; domains Abhydrolase_6, Peptidase_S9
- ACLA_078690 (EAW09120.1; 375 aa, - strand): conserved hypothetical protein
- ACLA_078700 (EAW09121.1; 364 aa, + strand): zinc-binding dehydrogenase family oxidoreductase, putative. predicted role: biosynthetic, additional; domain order PKS_ER
- ACLA_078710 (EAW09122.1; 501 aa, + strand): cytochrome P450. predicted role: biosynthetic, additional; domains p450
- ACLA_078720 (EAW09123.1; 224 aa, + strand): thioredoxin, putative
- ACLA_078730 (EAW09124.1; 502 aa, + strand): mannitol dehydrogenase, putative

Assembly line
Module 1 on ACLA_078660 (PKS modular): ketosynthase - acyltransferase - dehydratase - ketoreductase - methyltransferase. iterative
Module 2 on ACLA_078660 (NRPS type1): condensation (LCL) - adenylation selecting phenylalanine [Structure-based inference [doi:10.1016/j.ymben.2011.09.008]]

References: PMID 21983160, PMID 10900214, doi:10.1016/j.ymben.2011.09.008, doi:10.7164/antibiotics.55.585, doi:10.1016/s0040-4039(01)92975-2

This cluster makes cytochalasin E, cytochalasin K (MIBiG BGC0000983).

Compounds
- cytochalasin E: C28H33NO7, 495.2257 Da; SMILES C[C@H]1C/C=C/[C@H]2[C@H]3[C@](O3)([C@H]([C@@H]4[C@]2(C(=O)N[C@H]4CC5=CC=CC=C5)OC(=O)O/C=C/[C@@](C1=O)(C)O)C)C; bioactivity: inhibitor; structure evidence: NMR [doi:10.7164/antibiotics.55.585]; database ids pubchem:5458385, npatlas:NPA017108
- cytochalasin K: C32H37NO6, 531.2621 Da; SMILES [H][C@]12[C@H](CC3=CC=CC=C3)NC(=O)[C@]11C(=O)\C=C\C(=O)[C@H](OC(C)=O)\C(C)=C\[C@@H](C)C\C=C\[C@@]1([H])[C@@H]1O[C@]1(C)[C@H]2C; bioactivity: cytotoxic; structure evidence: NMR [doi:10.1016/s0040-4039(01)92975-2]; database ids pubchem:44583793, npatlas:NPA017129